indole-3-acetate biosynthesis I

Organism: Arabidopsis thaliana
Source: AraCyc PMN 17

Identifier: PWYDQC-4
Pathway class: Auxin Biosynthesis
References: PMID 22025724, 22155950, 15749753, 21335375

Summary:
Supporting evidence for this pathway in Arabidopsis thaliana col: This pathway is on the list of Ubiquitous Plant Pathways (UPP) that was generated for the COMET project, which includes pathways that are thought to be present in all or most land plants. All UPP pathways are automatically imported into databases regardless of Pathologic predictions. Summary from MetaCyc: The phytohormone family of auxins regulates many plant biological processes including cell division, elongation, differentiation, root initiation, tropic responses, flowering, fruit ripening, and senescence [PMID 15749753]. Indole-3-acetic acid (IAA) is the most abundant natural plant auxin. This is the main tryptophan-dependent pathway for auxin biosynthesis in Arabidopsis thaliana and most likely other plants as well [PMID 22025724, 22155950]. Prior to the work of [PMID 22025724], each of the 2 reactions in this pathway were believed to participate in separate tryptophan-dependent pathways for auxin synthesis, one involving (indol-3-yl)pyruvate (IPA) and one involving a tryptamine intermediate (see indole-3-acetate biosynthesis II for a diagram that integrates the various pathways that have been suggested for IAA biosynthesis). However, it has now been shown that both enzymes participate in a simple pathway that generates (indol-3-yl)acetate from L-tryptophan in two steps [PMID 22025724]. Studies of Arabidopsis mutants indicate that (indol-3-yl)acetaldehyde, previously considered an intermediate in the conversion of IPA to IAA, is not formed [PMID 22025724]. The pathway has been confirmed in several ways, including expression of the Arabidopsis YUC2 protein in E coli [PMID 22025724]. Mutations in the orthologous maize genes GDQC-114715 and GDQC-111218 greatly reduce auxin levels and have severe phenotypes, indicating that this pathway is important in maize as well [PMID 18799737, 21335375]. Double GDQC-114715/GDQC-111218 mutants have the same reduction in auxin levels as the GDQC-111218 single mutant, supporting the conclusion that these genes function in the same pathway [PMID 21335375].

Reaction steps:
1. L-tryptophan + pyruvate <=> L-alanine + (indol-3-yl)pyruvate (EC 2.6.1.99; RXN-10139)
   enzyme: L-tryptophan aminotransferase, encoded by TAR2 (AT4G24670); evidence: PMID 18394997. Note: This enzyme is closely related to L-tryptophan--pyruvate aminotransferase 1 and likely functions as a tryptophan aminotransferase [PMID 18394997].
   enzyme: L-tryptophan--pyruvate aminotransferase, encoded by AT1G80360
   enzyme: L-tryptophan:pyruvate aminotransferase, encoded by TAA1 (AT1G70560); evidence: PMID 18394996, 18394997. Note: The TAA1 protein is involved in the formation of indole-3-pyruvate, a precursor to indole-3-acetate (IAA), a biologically important auxin that acts as a phytohormone in many plant species [PMID 18394996, 18394997, 15749753]. In vitro assays reveal that this pyridoxal 5'-phosphate (PLP)-dependent aminotransferase can act on a number of different L-amino acids, including L-phenylalaine, L-tyrosine, L-leucine, L-alanine, L-methionine, and L-glutamine using either pyruvate or 2-oxoglutarate as a cosubstrate [PMID 18394996]. However, enzymatic assays, in silico docking experiments, and mutant phenotypic analyses all suggest that L-tryptophan is the in vivo substrate for this enzyme [PMID 18394996, 18394997]. TAA1 has a Km of 0.29 mM and a Vmax of 12.9 μM/min when tested with L-tryptophan and pyruvate [PMID 18394996]. It is unclear whether pyruvate or 2-oxoglutarate is the more biologically relevant cosubstrate for this enzyme. The gene encoding this protein was identified in screens for shade avoidance mutants [PMID 18394996] and mutants with a weak ethylene insensitivity [PMID 18394997] suggesting that the auxin synthesized through a TAA1-mediated pathway is particularly important for the responses to specific environmental and hormonal stimuli. In addition, normal developmental processes, such as embryogenesis, that require proper auxin levels, are disrupted when TAA1 and one or more of its closely related family members (i.e. TAR1 and TAR2) are knocked-out in Arabidopsis plants [PMID 18394997]. This enzyme activity appears to be widely distributed in the plant kingdom, based on the ability of enzymatic extracts from 30 different species distributed among 16 families, to catalyze the formation of IPA in a transaminase reaction. Three species of algae also have this activity.
   enzyme: Tryptophan aminotransferase-related protein 1, encoded by TAR1 (AT1G23320); evidence: PMID 18394997. Note: This enzyme is closely related to L-tryptophan--pyruvate aminotransferase 1 and likely functions as a tryptophan aminotransferase [PMID 18394997]
2. (indol-3-yl)pyruvate + NADPH + dioxygen + H+ => (indol-3-yl)acetate + CO2 + NADP+ + H2O (EC 1.14.13.168; RXNDQC-2)
   enzyme: indole-3-pyruvate monooxygenase, encoded by AT1G04180, AT5G11320, AT1G48910, AT1G21430
   enzyme: indole-3-pyruvate monooxygenase, encoded by YUC6 (AT5G25620); evidence: PMID 16818609. Note: YUC6 is believed to be involved in auxin biosynthesis [PMID 16818609].
   enzyme: indole-3-pyruvate monooxygenase, encoded by YUC3 (AT1G04610); evidence: PMID 11209081. Note: YUC3 is believed to participate in the auxin biosynthetic process based on a mutant phenotype [PMID 11209081].
   enzyme: tryptamine monooxygenase, encoded by YUC1 (AT4G32540)
   enzyme: tryptamine monooxygenase, encoded by YUC2 (AT4G13260); evidence: PMID 11209081, 22025724. Note: YUCCA is a flavin monooxygenase-like protein. Plants over-expressing YUCCA have a typical phenotype of indole-3-acetate (IAA) response, and have increased level of IAA, suggesting that YUCCA is involved in IAA biosynthesis. Toxic tryptophan analog feeding of activation-tagged YUCCA plants further indicated that YUCCA is involved in converting tryptophan to IAA [PMID 11209081]. Previous work has found that the protein can convert tryptamine to N-hydroxyl tryptamine in vitro and suggested that this is the primary role of this protein [PMID 11209081]. However, later research has shown that the main role of the enzyme is the monooxygenation of indole-3-pyruvate, forming indole-3-acetate directly [PMID 22025724]. The YUC2 gene has been cloned and expressed in E. coli as a GST-fused protein. Purified GST-YUC2 actively converted IPA to IAA in an NADPH-dependent manner. Furthermore, tryptamine was not a substrate for the purified enzyme [PMID 22025724].
   enzyme: Probable indole-3-pyruvate monooxygenase YUCCA7, encoded by YUC7 (AT2G33230). Note: flavin-containing monooxygenase (protein) / tryptamine monooxygase
   enzyme: Probable indole-3-pyruvate monooxygenase YUCCA5, encoded by YUC5 (AT5G43890); evidence: PMID 16126863. Note: YUC5 has been shown to be involved in the auxin biosynthetic process based on a mutant phenotype [PMID 16126863].
   enzyme: Probable indole-3-pyruvate monooxygenase YUCCA8, encoded by YUC8 (AT4G28720); evidence: PMID 19805390. Note: This enzyme is believed to function in the auxin biosynthetic pathway [PMID 19805390].

Genes (15): TAR2, AT1G80360, TAA1, TAR1, YUC9, YUC6, YUC3, YUC4, YUC1, YUC2, YUC7, YUC5, YUC8, YUC10, YUC11
